4 reactions in ModelSEED biochemistry, ordered through shared intermediates.

1. rxn25104 | RXN-8719.c | O2 + 2 H+ + Pentagalloyl-beta-D-glucose => 2 H2O + Eugeniin | EC 1.10.3.-
2. rxn25105 | RXN-8720.c | O2 + 5 H+ + 2 Eugeniin => 3 H2O + cornusiin E | EC 1.10.3.-
3. rxn42929 | unnamed reaction | O2 + 2 Pentagalloyl-beta-D-glucose => 2 H2O + 2 Eugeniin
4. rxn41158 | unnamed reaction | O2 + 4 Eugeniin => 2 H2O + 2 cornusiin E

The MetaCyc pathway above is cornusiin E biosynthesis.
Classes: Hydrolyzable Tannin Biosynthesis; Phenylpropanoid Derivative Biosynthesis; Secondary Metabolite Biosynthesis
Contained in: superpathway of hydrolyzable tannin biosynthesis